Diagrammatic representation of the effect of tempol on the oxidative stress-mediated the changes of PI3K/Akt/Nrf2 and apoptotic signaling in renal I/R injury
Protective Effect of Tempol on Acute Kidney Injury Through PI3K/Akt/Nrf2 Signaling Pathway. Gensheng Zhang, et al. Kidney Blood Press Res. 2016;41(2):129-138. PMC4841277, F5
